Pathway figure: Molecular Mechanisms of HPV-Induced Ferroptosis Regulation
Paper: Ferroptosis as a novel targeted therapy in gynecological malignant tumors. Congxiang Yu, et al. Discov Oncol. 2026 Dec;17(NA). PMC13222908, F2
Candidate Homo sapiens genes, from OCR of the figure and alias matching: GPX4, MTOR, SLC7A11, FASN, ACLY

Caption: Molecular Mechanisms of HPV-Induced Ferroptosis Regulation. E6/E7 induce mitochondrial proton leak and elevate ROS, driving oxidative stress and genomic instability; E6 may promote SLC7A11 function via p53 degradation; E6/E7 activate the PI3K/Akt/mTOR pathway, upregulating lipid synthesis enzymes (ACLY, FASN, SCD1). HPV16-positive head and neck squamous cell carcinoma cells show sensitivity to erastin due to reduced GPX4 and GSH levels; knockdown of Selenoprotein K decreases GPX4/GSH, impairs ROS scavenging, and exacerbates ferroptosis in HeLa cells Ferroptosis generates DAMPs and immunosuppressive cytokines (IL-10, TGF-β), impairing effecter T-cell function. Ultimately inhibit anti-tumor immunity, promote angiogenesis, and drive ECM remodeling
